all-trans-retinyl hexadecanoate + H2O = retinol + hexadecanoate + H(+)
Rhea reaction RHEA:21508

Left side:
- all-trans-retinyl hexadecanoate [all-trans-retinyl palmitate]: CHEBI:17616; formula C36H60O2, charge 0; SMILES CCCCCCCCCCCCCCCC(=O)OC/C=C(C)/C=C/C=C(C)/C=C/C1=C(C)CCCC1(C)C
- H2O [water]: CHEBI:15377; formula H2O, charge 0; SMILES O
Right side:
- retinol: CHEBI:50211; formula C20H30O, charge 0; SMILES CC1=C(C=CC(C)=CC=CC(C)=CCO)C(C)(C)CCC1
- hexadecanoate: CHEBI:7896; formula C16H31O2, charge -1; SMILES CCCCCCCCCCCCCCCC(=O)[O-]
- H(+) [hydron]: CHEBI:15378; formula H, charge 1; SMILES [H+]
Reaction SMILES (left to right): CCCCCCCCCCCCCCCC(=O)OC/C=C(C)/C=C/C=C(C)/C=C/C1=C(C)CCCC1(C)C.[H]O[H]>>CC1=C(C=CC(C)=CC=CC(C)=CCO)C(C)(C)CCC1.CCCCCCCCCCCCCCCC(=O)[O-].[H+]
Status: approved, chemically balanced.
Gene Ontology function: GO:0050253 retinyl-palmitate esterase activity
Cross-references: MetaCyc RETINYL-PALMITATE-ESTERASE-RXN
Specific form of: a carboxylic ester + H2O = an alcohol + a carboxylate + H(+) (RHEA:21164)
General form of 2 reaction(s):
- all-trans-retinyl hexadecanoate + H2O = all-trans-retinol + hexadecanoate + H(+) (RHEA:13933)
- all-trans-retinyl hexadecanoate + H2O = 11-cis-retinol + hexadecanoate + H(+) (RHEA:31775)
